A compound

[Properties]
- Formula: C24H32N2O
- Exact mass: 364.2515
- Mol weight: 364.52

[Classification]
- Narcotics and psychotropics in Japan [br08308.html] > Narcotics by Cabinet Order Article 1 (163 substances)

The compound described above: Valerylfentanyl
KEGG compound C22762
Also called: N-(1-Phenethylpiperidin-4-yl)-N-phenylpentanamide

[Cross-references]
- CAS: 122882-90-0
- PubChem: 497620117
